yhcL
Bacillus subtilis 168, DBTBS 4.1

Genes
Genes Synonyms Direction Genome position Function COG ID
yhcL tcyP + 986322..987713

yhcL-BAC  

Operon evidence: Genome analysis
Reference:

Promoters

Binding factor Regulation Location Absolute position Binding seq.(cis-element) Experimental evidence
SigA Promoter -53:+13 986906..986971 GTTAAAATAATTCGCACTTGACCCATCGGAATTAGTGTAATATAGTAAATGAGAAAATTTGAAGGG Auger S (2003): Thesis: PE
Even S, et al. (2006): PE
YrzC Negative -60:+1 986899..986959 TTGATAAGTTAAAATAATTCGCACTTGACCCATCGGAATTAGTGTAATATAGTAAATGAGA Auger S (2003): Unpublished: GS HM
Even S, et al. (2006): GS HM AR

Terminator

Terminator sequence Absolute position Position from stop codon Free energy [kcal/mol] Downstream of
GTAACATATGAAAACGTGTAATCCAAGAGGATTACACGTTTTTTTAACGGCCA
              >>>>>>>>>>    <<<<<<<<<<
988388..988411
675..698
-16.4
yhcL
